Pathway figure: GnRH signaling pathway containing PLCB1 and MAP2K6
Paper: Identification of growth trait related genes in a Yorkshire purebred pig population by genome-wide association studies. Qingli Meng, et al. Asian-Australas J Anim Sci. 2017 Apr;30(4):462-469. PMC5394831, F3
Candidate Homo sapiens genes, from OCR of the figure and alias matching: DAO, CDC42, MMP2, RAF1

Caption: GnRH signaling pathway containing PLCB1 and MAP2K6. GnRH, gonadotropin-releasing hormone; PLCB1, phospholipase C beta 1; MAP2K6, mitogen activated protein kinase kinas.
